EC 3.4.24.28: bacillolysin (BRENDA) (part 2 of 2)
Reaction: similar, but not identical, to that of thermolysin

Zhu, M.; Cheng, J.; Chen, H.; Deng, M.; Xie, W. Optimization of neutral protease production from Bacillus subtilis: Using agroindustrial residues as substrates and response surface methodology (2013), Biotechnol. Appl. Biochem., 60, 336-342.
Organisms: Bacillus subtilis, Bacillus subtilis DES-59
Source tissue: optimization of the fermentation medium and cultural conditions for the maximization of neutral protease using three agroindustrial residues, cassava pulp, soybean meal, and wheat bran, Plackett-Burman design, to maximum neutral protease activity of 4107 U/ml, detailed overview [Bacillus subtilis]

Hatta, E.; Matsumoto, K.; Honda, Y. Bacillolysin, papain, and subtilisin improve the quality of gluten-free rice bread (2015), J. Cereal Sci., 61, 41-47.
Organisms: Bacillus amyloliquefaciens
Source tissue: commercial preparation
Application: food industry (the enzyme is an effective food additive for improving the quality of gluten-free rice bread. Bacillolysin together with subtilisin and papain increase the specific volume of gluten-free rice breads by 30-60% compared with untreated breads)

Rudakova, N.L.; Sabirova, A.R.; Balaban, N.P.; Tikhonova, A.O.; Sharipova, M.R. Features of gene expression of Bacillus pumilus metalloendopeptidase (2016), Biochemistry (Moscow), 81, 884-891 .
Organisms: Bacillus pumilus
Substrates and products: azocasein + H2O -> ?
Expression: down-regulated (glucose at a concentration of 10 mM considerably decreases the level of mprBp expression); up-regulated (metalloendopeptidase gene expression in bacterial cells is activated in response to inaccessibility of easily utilized nitrogen sources and is regulationally interrelated with the expression of the amtB and glnK genes, whose products form an apparatus for the transport of ammonium ions across the cytoplasmic membrane. The expression of the metalloendopeptidase gene is controlled by mechanisms of carbon and nitrogen catabolite repression. The control of the metalloendopeptidase gene expression involves proteins of ammonium transport GlnK and AmtB interacting with the TnrA-regulator)
Names used: Bacillus pumilus metalloendopeptidase; mprBp

Erban, T.; Rybanska, D.; Harant, K.; Hortova, B.; Hubert, J. Feces derived allergens of tyrophagus putrescentiae reared on dried dog food and evidence of the strong nutritional interaction between the mite and bacillus cereus producing protease bacillolysins and exo-chitinases (2016), Front. Physiol., 7, 53 .
Organisms: Bacillus cereus
Application: medicine (the dry dog food infested with Tyrophagus putrescentiae and associated bacterium Bacillus cereus represents serious health risks that arise mainly from mite allergens and toxins of bacterium. Bacillolysins of Bacillus cereus symbiont can contribute to the protease activity of the mite extract)
Names used: bacillolysin-neutral protease

Bavaro, T.; Cattaneo, G.; Serra, I.; Benucci, I.; Pregnolato, M.; Terreni, M. Immobilization of neutral protease from Bacillus subtilis for regioselective hydrolysis of acetylated nucleosides application to capecitabine synthesis (2016), Molecules, 21, E1621 .
Organisms: Bacillus subtilis
Stability: protease N covalently immobilized on agarose is completely stable in presence of co-solvent (methanol, acetone and acetonitrile (10% v/v),) for the regioselective hydrolysis of acetylated nucleosides
Organic solvents: Acetone (10% v/v, protease N covalently immobilized on agarose is completely stable); acetonitrile (10% v/v, protease N covalently immobilized on agarose is completely stable); Methanol (10% v/v, protease N covalently immobilized on agarose is completely stable)
Application: synthesis (protease N covalently immobilized on agarose can be used for the preparation of acetylated ribonucleosides with only one free hydroxyl group in position C-5', as useful building blocks for the synthesis of monophosphate nucleotides or 5'-deoxyribonucleosides such as Capecitabine)
Names used: Bacillus subtilis neutral protease; protease N